Type: synthetic organic

Targets:
- EP1 receptor [Ptger1] (agonist, full agonist; pKi 6.9; mouse; PMID 9313928)
- EP1 receptor [Ptger1] (agonist, full agonist; pKi 6.3; rat; PMID 9537820)
- EP1 receptor [PTGER1] (agonist, full agonist; pKi 6.4; human; PMID 10634944)
- EP2 receptor [Ptger2] (agonist, full agonist; pKi 5.9; rat; PMID 9537820)
- EP2 receptor [PTGER2] (agonist, full agonist; pKi 5.3-6.0; human; PMID 10634944, 10462542)
- EP3 receptor [PTGER3] (agonist, full agonist, selective; pKi 9.9; human; EP3-III isoform; PMID 10634944)
- EP3 receptor [Ptger3] (agonist, full agonist; pEC50 9.3; rat; EP3α isoform; PMID 9537820)
- EP3 receptor [Ptger3] (agonist, full agonist; pKi 9.1; mouse; PMID 9313928)
- EP4 receptor [PTGER4] (agonist, full agonist; pEC50 7.8; human; PMID 19584306)
- EP4 receptor [Ptger4] (agonist, full agonist; pKi 6.3; mouse; PMID 9313928)
- EP4 receptor [PTGER4] (agonist, full agonist; pKi 7.5-8.0; human; PMID 10634944, 10462542)
- EP4 receptor [Ptger4] (agonist, full agonist; pKi 7.6; rat; PMID 9537820)
- FP receptor [PTGFR] (agonist, full agonist; pKi 6.3; human; PMID 10634944)
- FP receptor [Ptgfr] (agonist, full agonist; pKi 6.9; mouse; PMID 9313928)
- TP receptor [TBXA2R] (agonist, full agonist; pKi 6.5; human; PMID 10634944)

Ligand: MB-28767